A KEGG ortholog group

Functional classification
  KEGG Orthology (KO) > Brite Hierarchies > Protein families: genetic information processing > Ubiquitin system
  Enzymes > 2. Transferases > 2.3  Acyltransferases > 2.3.2  Aminoacyltransferases > 2.3.2.26  HECT-type E3 ubiquitin transferase
  Ubiquitin system > Ubiquitin ligases (E3) > HECT type E3

Name of this ortholog: apoptosis-resistant E3 ubiquitin protein ligase 1
KEGG ortholog K22370
Symbol: AREL1
EC: 2.3.2.26

Genes in model organisms
  Homo sapiens (human): AREL1
  Mus musculus (house mouse): Arel1
  Drosophila melanogaster (fruit fly): CG4238
  Rattus norvegicus (rat): Arel1
  Danio rerio (zebrafish): arel1

References
  Kim JB et al. Identification of a novel anti-apoptotic E3 ubiquitin ligase that ubiquitinates antagonists of inhibitor of apoptosis proteins SMAC, HtrA2, and ARTS. J Biol Chem 288:12014-21 (2013) PMID:23479728
